basic mechanism of action of ppara pparb(d) and pparg and effects on gene expression
Signed pathway graph from BioCarta. Organism: Homo sapiens.

fatty acid activates or gives rise to (+) prostaglandin; leukotriene
Cyclooxygenases activates or gives rise to (+) leukotriene
PPAR-alpha/RXR is a complex of fatty acid, RXRA, PPARA
PPAR-beta/RXR is a complex of RXRA, PPARD
PPAR-gamma/RXR is a complex of leukotriene, prostaglandin, RXRA, PPARG

Genes (4): PPARA, PPARD, PPARG, RXRA